C8x-C8y:*-C6a:C8y+N5x-C8y+N5x
KEGG reaction class RC00590 (atom-type changes at the reaction centre, the different atoms and the matched atoms)

Substrate-product pairs:
* Aminoimidazole ribotide / 1-(5-Phospho-D-ribosyl)-5-amino-4-imidazolecarboxylate
* 5-Aminoimidazole / 5-Amino-4-imidazole carboxylate

Reactions:
* 1-(5-Phospho-D-ribosyl)-5-amino-4-imidazolecarboxylate <=> Aminoimidazole ribotide + CO2 (R04209)
* 5-Aminoimidazole + CO2 <=> 5-Amino-4-imidazole carboxylate (R04732)

Pathways:
* Purine metabolism (rn00230)
* Metabolic pathways (rn01100)
* Biosynthesis of secondary metabolites (rn01110)

Orthologs:
* phosphoribosylaminoimidazole carboxylase / phosphoribosylaminoimidazole-succinocarboxamide synthase [EC:4.1.1.21 6.3.2.6] (K01587)
* phosphoribosylaminoimidazole carboxylase [EC:4.1.1.21] (K11808)
